Organism: Deinococcus radiodurans (strain ATCC 13939 / DSM 20539 / JCM 16871 / CCUG 27074 / LMG 4051 / NBRC 15346 / NCIMB 9279 / VKM B-1422 / R1)

Sub-pathway: GMP from XMP (L-Gln route)
Step 1 of 1: GMP synthase [glutamine-hydrolyzing], gene guaA (DR_1874), UniProt Q9RT91, EC 6.3.5.2
  XMP + L-glutamine + ATP + H2O = GMP + L-glutamate + AMP + diphosphate + 2 H(+) [RHEA:11680]

Pathway: GMP biosynthesis (purine metabolism) in Deinococcus radiodurans (strain ATCC 13939 / DSM 20539 / JCM 16871 / CCUG 27074 / LMG 4051 / NBRC 15346 / NCIMB 9279 / VKM B-1422 / R1).
